Aldob-Akt1-Ppp2ca complex
Organism: Mus musculus
Source: CORUM 5.0

Subunits:
- Akt1
- Aldob
- Ppp2ca